Relations of Homo sapiens MARCKS in PhosphoSitePlus, through Pathway Commons

MARCKS has its phosphorylation controlled by MAPK1 [PMID 18510355, 18669648, 19413330, 19651622, 19664994, 20068231 and 18 more]; MAPK3 [PMID 18510355, 18669648, 19413330, 19651622, 19664994, 20068231 and 18 more]; MAPK8 [PMID 18510355, 18669648, 19413330, 19651622, 19664994, 20068231 and 18 more]; MAPK9 [PMID 18510355, 18669648, 19413330, 19651622, 19664994, 20068231 and 18 more]; PRKCA [PMID 1527003, 1650359, 7989336, 8132675, 9808756, 11120772 and 67 more]; PRKCB [PMID 1650359, 9808756, 11120772, 11162562, 16116087, 16674116 and 29 more]; ROCK1 [PMID 1650359, 9808756, 11120772, 11162562, 16116087, 17081983 and 13 more].